MNXR140574: 3-benzyl-3,6 -bis(glutathione)- 6-(hydroxymethyl)-diketopiperazine gamma-glutamyltransferase

Reaction: 3-benzyl-3,6 -bis(cysteinylglycine)- 6-(hydroxymethyl)-diketopiperazine + 2 5-oxo-L-proline = 3-benzyl-3,6 -bis(glutathione)- 6-(hydroxymethyl)-diketopiperazine
Mass and charge balanced.
Compounds:
- 3-benzyl-3,6 -bis(cysteinylglycine)- 6-(hydroxymethyl)-diketopiperazine (MNXM147770; metacycM:CPD-17047), C22H30N6O9S2, charge 0, SMILES [NH3+][C@@H](CS[C@@]1(CO)NC(=O)[C@@](CC2=CC=CC=C2)(SC[C@H]([NH3+])C(=O)NCC(=O)[O-])NC1=O)C(=O)NCC(=O)[O-]
- 5-oxo-L-proline (MNXM722719; chebi:58402), C5H6NO3, charge -1, SMILES O=C1CC[C@@H](C(=O)[O-])N1
- 3-benzyl-3,6 -bis(glutathione)- 6-(hydroxymethyl)-diketopiperazine (MNXM147771; metacycM:CPD-17046), C32H42N8O15S2, charge -2, SMILES [NH3+][C@@H](CCC(=O)N[C@@H](CS[C@@]1(CO)NC(=O)[C@@](CC2=CC=CC=C2)(SC[C@H](NC(=O)CC[C@H]([NH3+])C(=O)[O-])C(=O)NCC(=O)[O-])NC1=O)C(=O)NCC(=O)[O-])C(=O)[O-]
EC numbers: 4.3.2.9 (gamma-glutamylcyclotransferase)

The same reaction in each source database:
- MetaCyc RXN-15681 (3-benzyl-3,6 -bis(glutathione)- 6-(hydroxymethyl)-diketopiperazine gamma-glutamyltransferase): 3-benzyl-3,6 -bis(glutathione)- 6-(hydroxymethyl)-diketopiperazine => 3-benzyl-3,6 -bis(cysteinylglycine)- 6-(hydroxymethyl)-diketopiperazine + 2 5-oxo-L-proline
- ModelSEED rxn48304 (3-benzyl-3,6 -bis(glutathione)- 6-(hydroxymethyl)-diketopiperazine gamma-glutamyltransferase): 3-benzyl-3,6 -bis(glutathione)- 6-(hydroxymethyl)-DKP = 2 5-Oxoproline + 3-benzyl-3,6 -bis(cysteinylglycine)- 6-(hydroxymethyl)-DKP
